A drug

Properties
* Formula: C12H20N4O7
* Exact mass: 332.1332
* Mol weight: 332.31

Efficacy
* Antiviral, Neuraminidase inhibitor

Diseases
* Influenza

Targets
* Influenza A/B virus neuraminidase

Pathways of the targets
* Viral genome structure (ko03230)
* Influenza A (ko05164)

Class
* Antiviral
* DG03029  Anti-influenza virus agent
* DG02842  Neuraminidase inhibitor

This drug is Zanamivir (USP/INN).
KEGG drug D00902
Also called: Relenza (TN)

Classification
* Anatomical Therapeutic Chemical (ATC) classification > J ANTIINFECTIVES FOR SYSTEMIC USE > J05 ANTIVIRALS FOR SYSTEMIC USE > J05A DIRECT ACTING ANTIVIRALS > J05AH Neuraminidase inhibitors > J05AH01 Zanamivir
* USP drug classification > Antivirals > Anti-influenza Agents > Zanamivir
* Drug groups > Antiviral > DG03029  Anti-influenza virus agent > DG02842  Neuraminidase inhibitor > DG00664  Zanamivir
* Drug classes > Antiviral > DG03029  Anti-influenza virus agent
* Antimicrobials > Antivirals > Virus release inhibitor > Neuraminidase inhibitor
* New drug approvals in the USA [br08319.html] > New molecular entities and new therapeutic biological products
* New drug approvals in the USA, Europe and Japan [br08328.html] > Approval dates by FDA, EMA and PMDA

Comment
* Same as: C08095
* ATC code: J05AH01
* Chemical structure group: DG00664
* Product (DG00664): D00902<US> D01937<JP>

Cross-references
* CAS: 139110-80-8
* PubChem: 7847966
* ChEBI: 50663
* PDB-CCD: ZMR[PDBj]
* LigandBox: D00902
* NIKKAJI: J621.505J J680.760G
